CDKN2D (Homo sapiens): relations recorded in Comparative Toxicogenomics Database
This database curates links between chemicals and genes. Its gene-to-gene pairs are inferred by rule, often only because both genes are linked to the same chemical, so the cited papers may not show a direct effect.

CDKN2D changes the state of RB1 [PMID 19318552].
CDKN2D has its expression controlled by INS [PMID 28628672]; NOG [PMID 27188386].
CDKN2D has its state changed by MYC [PMID 19318552].
CDKN2D is affected by 17beta-estradiol [PMID 22217510, 23019147, 23094148]; 2,2',4,4'-Tetrabromodiphenyl ether [PMID 26988655]; 3,3'-diindolylmethane [PMID 22290291]; 3-isobutyl-1-methyl-7H-xanthine [PMID 28628672]; 4,4'-sulfonyldiphenol [PMID 36565802]; 4-hydroxynon-2-enal [PMID 12419474, 19191707]; 5-aza-2'-deoxycytidine [PMID 16367923, 17785578, 27915011]; Arsenic [PMID 11134558]; Arsenic Trioxide [PMID 15894607, 19769630, 20458559]; CGP 52608 [PMID 28238834]; Copper [PMID 30911355]; FREE Fe [PMID 20368581]; Iron [PMID 20368581]; LY294002 [PMID 12710931]; Lactic Acid [PMID 30851411]; Licochalcone B [PMID 33647349]; N-methyl-4-phenylpyridinium; all-trans-retinoic acid [PMID 15894607, 16322758]; alpha phellandrene [PMID 25075043]; aristolochic acid A [PMID 33212167]; avobenzone [PMID 31016361]; bisphenol A [PMID 25047013, 25181051, 26063408, 28628672]; cadmium dichloride [PMID 32512071]; calciol [PMID 16582618]; calcitriol [PMID 16322758, 21592394].
CDKN2D is affected by calycosin [PMID 24455688]; chelator [PMID 30911355]; chromium(6+) [PMID 17382205]; cisplatin [PMID 27594783]; copper(II) sulfate [PMID 19549813]; cyclosporin A [PMID 25562108]; dexamethasone [PMID 28628672]; dorsomorphin [PMID 27188386]; ethylparaben [PMID 37690743]; formaldehyde [PMID 23649840]; hydrogen peroxide [PMID 12419474, 20044591, 21179406]; indometacin [PMID 28628672]; lead(0) [PMID 28903495]; levonorgestrel [PMID 19074003]; methyl methanesulfonate [PMID 23649840]; nickel sulfate [PMID 17382205]; norethisterone acetate [PMID 22217510]; paracetamol [PMID 21420995, 29067470]; perfluorohexanesulfonic acid [PMID 25812627]; perfluorononanoic acid [PMID 25812627]; phenylmercury acetate [PMID 26272509, 27188386]; potassium chromate [PMID 17382205]; potassium dichromate [PMID 11678601]; reactive oxygen species [PMID 25800948]; retinoid [PMID 16582618].
CDKN2D is affected by simvastatin [PMID 20878096]; sodium arsenite [PMID 28595984]; sunitinib [PMID 31533062]; testosterone [PMID 21592394]; testosterone undecanoate [PMID 19074003]; urethane [PMID 28818685]; valproic acid [PMID 22083351]; vorinostat [PMID 22083351].
CDKN2D is in a complex with MYC; RORA.